Ortholog: quinolinate synthase
KEGG ortholog K03517
Symbol: nadA
EC: 2.5.1.72

[Reactions catalysed]
  Quinolinate + 2 H2O + Orthophosphate <=> Iminoaspartate + Glycerone phosphate (R04292)

[Pathways]
  Nicotinate and nicotinamide metabolism (map00760)
  Metabolic pathways (map01100)
  Biosynthesis of cofactors (map01240)

[Modules]
  NAD biosynthesis, aspartate => quinolinate => NAD (M00115)

[Functional classification]
  Enzymes > 2. Transferases > 2.5  Transferring alkyl or aryl groups, other than methyl groups > 2.5.1  Transferring alkyl or aryl groups, other than methyl groups (only sub-subclass identified to date) > 2.5.1.72  quinolinate synthase

[Genes in model organisms]
  Arabidopsis thaliana (thale cress): QS
  Escherichia coli K-12 MG1655: nadA
  Bacillus subtilis subsp. subtilis 168: nadA
  Oryza sativa japonica (Japanese rice): 107275865
  Mycobacterium tuberculosis H37Rv: nadA
  Pseudomonas aeruginosa PAO1: nadA
  Synechocystis sp. PCC 6803: nadA

[Cross-references]
  COG: COG0379
  GO: 0008987

[References]
  Ollagnier-de Choudens S et al. Quinolinate synthetase, an iron-sulfur enzyme in NAD biosynthesis. FEBS Lett 579:3737-43 (2005) doi:10.1016/j.febslet.2005.05.065
  Saunders AH and Booker SJ. Regulation of the activity of Escherichia coli quinolinate synthase by reversible disulfide-bond formation. Biochemistry 47:8467-9 (2008) doi:10.1021/bi801135y
